MNXR146549: Thiazole phosphate synthesis xylulose 5 phosphate (yeast specific)

Reaction: CO2 (MNXM13) + 4-aminobutanoate (MNXM192) + pyruvate (MNXM23) + acetate (MNXM26) + NH4(+) (MNXM729302) + 4-methyl-5-(2-phosphooxyethyl)-thiazole (MNXM960) + 3 H2O (WATER) = D-xylulose 5-phosphate (MNXM186) + glycine (MNXM29) + L-cysteine (MNXM738068) + O Acetyl L homoserine (MNXM739518)
Not balanced or not checked.
Compounds:
- CO2 (MNXM13; chebi:16526), CO2, charge 0, SMILES O=C=O
- 4-aminobutanoate (MNXM192; chebi:59888), C4H9NO2, charge 0, SMILES [NH3+]CCCC(=O)[O-]
- pyruvate (MNXM23; chebi:15361), C3H3O3, charge -1, SMILES CC(=O)C(=O)[O-]
- acetate (MNXM26; chebi:30089), C2H3O2, charge -1, SMILES CC(=O)[O-]
- NH4(+) (MNXM729302; chebi:28938), H4N, charge 1, SMILES [H][N+]([H])([H])[H]
- 4-methyl-5-(2-phosphooxyethyl)-thiazole (MNXM960; chebi:58296), C6H8NO4PS, charge -2, SMILES CC1=C(CCOP(=O)([O-])[O-])SC=N1
- H2O (WATER; mnx:WATER), H2O, charge 0, SMILES [H]O[H]
- D-xylulose 5-phosphate (MNXM186; chebi:57737), C5H9O8P, charge -2, SMILES O=C(CO)[C@@H](O)[C@H](O)COP(=O)([O-])[O-]
- glycine (MNXM29; chebi:57305), C2H5NO2, charge 0, SMILES [NH3+]CC(=O)[O-]
- L-cysteine (MNXM738068; chebi:35235), C3H7NO2S, charge 0, SMILES [NH3+][C@@H](CS)C(=O)[O-]
- O Acetyl L homoserine (MNXM739518; biggM:achms)

The same reaction in each source database:
- BiGG THZPSN1_SC (Thiazole phosphate synthesis xylulose 5 phosphate (yeast specific)): 4-Aminobutanoate + 4-Methyl-5-(2-phosphoethyl)-thiazole + Acetate + CO2 CO2 + 3 H2O H2O + Ammonium + Pyruvate = L-Cysteine + Glycine + H+ + D-Xylulose 5-phosphate + O Acetyl L homoserine C6H11NO4
